An enzyme

Reaction
- alpha-D-glucosamine 1-phosphate = D-glucosamine 6-phosphate

Reactions in KEGG
- alpha-D-Glucosamine 1-phosphate <=> D-Glucosamine 6-phosphate (R02060)

Substrates
- alpha-D-glucosamine 1-phosphate

Products
- D-glucosamine 6-phosphate

Pathways
- Amino sugar and nucleotide sugar metabolism (map00520)
- Metabolic pathways (map01100)

Name of this enzyme: phosphoglucosamine mutase
EC 5.4.2.10
Class: Isomerases > Intramolecular transferases > Phosphotransferases (phosphomutases)
Systematic name: alpha-D-glucosamine 1,6-phosphomutase

Comment
- The enzyme is involved in the pathway for bacterial cell-wall peptidoglycan and lipopolysaccharide biosyntheses, being an essential step in the pathway for UDP-N-acetylglucosamine biosynthesis. The enzyme from Escherichia coli is activated by phosphorylation and can be autophosphorylated in vitro by alpha-D-glucosamine 1,6-bisphosphate, which is an intermediate in the reaction, alpha-D-glucose 1,6-bisphosphate or ATP. It can also catalyse the interconversion of alpha-D-glucose 1-phosphate and glucose 6-phosphate, although at a much lower rate.

Orthologs
- phosphogalactosamine/phosphoglucosamine mutase (K28126)
- phosphoglucosamine mutase (glmM, K03431): E. coli glmM

History
- EC 5.4.2.10 created 2001

References
- Mengin-Lecreulx D and van Heijenoort J. Characterization of the essential gene glmM encoding phosphoglucosamine mutase in Escherichia coli. J Biol Chem 271:32-9 (1996) PMID:8550580
- De Reuse H et al. The Helicobacter pylori ureC gene codes for a phosphoglucosamine mutase. J Bacteriol 179:3488-93 (1997) PMID:9171391
- Jolly L et al. The femR315 gene from Staphylococcus aureus, the interruption of which results in reduced methicillin resistance, encodes a phosphoglucosamine mutase. J Bacteriol 179:5321-5 (1997) PMID:9286983
- Jolly L et al. Reaction mechanism of phosphoglucosamine mutase from Escherichia coli. Eur J Biochem 262:202-10 (1999) PMID:10231382
- Jolly L et al. Autophosphorylation of phosphoglucosamine mutase from Escherichia coli. J Bacteriol 182:1280-5 (2000) PMID:10671448
